pyrene
Homo sapiens, Comparative Toxicogenomics Database, MeSH C030984

Pyrene results in increased expression of protein:
- CASP3, CCND1, CDK2 (PMID 28803881)
- CXCL8 (PMID 12946434)
- CYP1B1 (PMID 19365803)
- ICAM1 (PMID 22313677)
- IL4 (PMID 10756232)

Pyrene results in increased expression of mRNA:
- CYP1A1, NR1I3 (PMID 33249052)
- CXCL8 (PMID 12946434)
- CYP2B6 (PMID 26160115)
- HSPA1A (PMID 22367790)
- IL4 (PMID 10756232)

Pyrene results in decreased expression of mRNA:
- ALDH3A1, CYP1A1, CYP1B1, GSTA1 (PMID 32890658)

Pyrene affects the expression of protein:
- ACP2, BAX, CYP19A1 (PMID 28803881)

Pyrene results in increased activity of protein:
- AHR (PMID 17665671)
- NR1I3 (PMID 28927721)

Pyrene results in decreased expression of protein:
- CCNA2 (PMID 28803881)

Pyrene results in increased secretion of protein:
- CXCL8 (PMID 23458896)

Pyrene affects the activity of protein:
- IFNG (PMID 9258441)

Pyrene results in increased cleavage of protein:
- PARP1 (PMID 21132278)

Interactions in context:
- [naphthalene co-treated with anthracene co-treated with phenanthrene co-treated with pyrene] affects the expression of ACP2 protein (PMID 28803881)
- AHR protein affects the reaction [[naphthalene co-treated with phenanthrene co-treated with anthracene co-treated with fluoranthene co-treated with pyrene] results in decreased expression of AR protein] (PMID 30980910)
- AHR protein affects the reaction [[naphthalene co-treated with phenanthrene co-treated with anthracene co-treated with fluoranthene co-treated with pyrene] results in increased expression of ESR1 protein] (PMID 30980910)
- AHRR protein affects the reaction [[naphthalene co-treated with phenanthrene co-treated with anthracene co-treated with fluoranthene co-treated with pyrene] results in decreased expression of AHR protein] (PMID 30980910)
- [benz(a)anthracene co-treated with Benzo(a)pyrene co-treated with 1,2,5,6-dibenzanthracene co-treated with pyrene] results in increased activity of AHR protein (PMID 17665671)
- [benz(a)anthracene co-treated with Benzo(a)pyrene co-treated with benzo(j)fluoranthene co-treated with benzo(k)fluoranthene co-treated with chrysene co-treated with fluoranthene co-treated with pyrene] promotes the reaction [indeno(1,2,3-cd)pyrene results in increased activity of AHR protein] (PMID 17665671)
- [benz(a)anthracene co-treated with Benzo(a)pyrene co-treated with benzo(j)fluoranthene co-treated with benzo(k)fluoranthene co-treated with chrysene co-treated with indeno(1,2,3-cd)pyrene co-treated with fluoranthene] promotes the reaction [pyrene results in increased activity of AHR protein] (PMID 17665671)
- [benz(a)anthracene co-treated with Benzo(a)pyrene co-treated with benzo(j)fluoranthene co-treated with benzo(k)fluoranthene co-treated with chrysene co-treated with indeno(1,2,3-cd)pyrene co-treated with pyrene] promotes the reaction [fluoranthene results in increased activity of AHR protein] (PMID 17665671)
- [benz(a)anthracene co-treated with Benzo(a)pyrene co-treated with benzo(j)fluoranthene co-treated with benzo(k)fluoranthene co-treated with indeno(1,2,3-cd)pyrene co-treated with fluoranthene co-treated with pyrene] promotes the reaction [chrysene results in increased activity of AHR protein] (PMID 17665671)
- [benz(a)anthracene co-treated with Benzo(a)pyrene co-treated with benzo(j)fluoranthene co-treated with chrysene co-treated with indeno(1,2,3-cd)pyrene co-treated with fluoranthene co-treated with pyrene] promotes the reaction [benzo(k)fluoranthene results in increased activity of AHR protein] (PMID 17665671)
- [benz(a)anthracene co-treated with Benzo(a)pyrene co-treated with benzo(k)fluoranthene co-treated with chrysene co-treated with indeno(1,2,3-cd)pyrene co-treated with fluoranthene co-treated with pyrene] promotes the reaction [benzo(j)fluoranthene results in increased activity of AHR protein] (PMID 17665671)
- [benz(a)anthracene co-treated with benzo(j)fluoranthene co-treated with benzo(k)fluoranthene co-treated with chrysene co-treated with indeno(1,2,3-cd)pyrene co-treated with fluoranthene co-treated with pyrene] promotes the reaction [Benzo(a)pyrene results in increased activity of AHR protein] (PMID 17665671)
- [Benzo(a)pyrene co-treated with benzo(j)fluoranthene co-treated with benzo(k)fluoranthene co-treated with chrysene co-treated with indeno(1,2,3-cd)pyrene co-treated with fluoranthene co-treated with pyrene] promotes the reaction [benz(a)anthracene results in increased activity of AHR protein] (PMID 17665671)
- fluoranthene promotes the reaction [pyrene results in increased activity of AHR protein] (PMID 17665671)
- [naphthalene co-treated with phenanthrene co-treated with anthracene co-treated with fluoranthene co-treated with pyrene] results in decreased expression of AHR protein (PMID 28710019, 30980910)
- [pyrene co-treated with Benzo(a)pyrene] results in increased activity of AHR protein (PMID 17665671)
- [pyrene co-treated with Benzo(a)pyrene] results in increased expression of AHR mRNA (PMID 33249052)
- [pyrene co-treated with naphthalene] inhibits the reaction [Benzo(a)pyrene results in increased activity of AHR protein] (PMID 29502740)
- [pyrene co-treated with phenanthrene] inhibits the reaction [Benzo(a)pyrene results in increased activity of AHR protein] (PMID 29502740)
- pyrene promotes the reaction [fluoranthene results in increased activity of AHR protein] (PMID 17665671)
- AHRR protein affects the reaction [[naphthalene co-treated with phenanthrene co-treated with anthracene co-treated with fluoranthene co-treated with pyrene] results in decreased expression of CYP1A1 protein] (PMID 30980910)
- [naphthalene co-treated with phenanthrene co-treated with anthracene co-treated with fluoranthene co-treated with pyrene] results in decreased expression of AHRR protein (PMID 28710019)
- [naphthalene co-treated with phenanthrene co-treated with anthracene co-treated with fluoranthene co-treated with pyrene] results in decreased expression of AR protein (PMID 30980910)
- pyrene inhibits the reaction [[6-fluorotestosterone co-treated with Norgestrel] binds to and results in increased activity of AR protein] (PMID 33049310)
- pyrene inhibits the reaction [Dihydrotestosterone results in increased activity of AR protein] (PMID 26022396)
- pyrene inhibits the reaction [Metribolone results in increased activity of AR protein] (PMID 18324785)
- [naphthalene co-treated with phenanthrene co-treated with anthracene co-treated with fluoranthene co-treated with pyrene] affects the expression of ARNT protein (PMID 28710019)
- [naphthalene co-treated with phenanthrene co-treated with anthracene co-treated with fluoranthene co-treated with pyrene] results in decreased expression of ARNT mRNA (PMID 28710019)
- [naphthalene co-treated with phenanthrene co-treated with anthracene co-treated with fluoranthene co-treated with pyrene] results in increased expression of ARNT mRNA (PMID 28710019)
- [naphthalene co-treated with anthracene co-treated with phenanthrene co-treated with pyrene] affects the expression of BAX protein (PMID 28803881)
- [naphthalene co-treated with anthracene co-treated with phenanthrene co-treated with pyrene] results in increased expression of CASP3 protein (PMID 28803881)
- [naphthalene co-treated with anthracene co-treated with phenanthrene co-treated with pyrene] results in decreased expression of CCNA2 protein (PMID 28803881)
- [naphthalene co-treated with anthracene co-treated with phenanthrene co-treated with pyrene] results in increased expression of CCND1 protein (PMID 28803881)
- [naphthalene co-treated with anthracene co-treated with phenanthrene co-treated with pyrene] results in increased expression of CDK2 protein (PMID 28803881)
- [naphthalene co-treated with phenanthrene co-treated with anthracene co-treated with fluoranthene co-treated with pyrene] affects the expression of COMT mRNA (PMID 28710019)
- [naphthalene co-treated with phenanthrene co-treated with anthracene co-treated with fluoranthene co-treated with pyrene] results in increased expression of and affects the activity of COMT protein (PMID 28710019)
- TNF protein promotes the reaction [pyrene results in increased expression of CXCL8 mRNA] (PMID 18434080)
- [naphthalene co-treated with anthracene co-treated with phenanthrene co-treated with pyrene] affects the expression of CYP19A1 protein (PMID 28803881)
- CYP1A1 protein results in increased hydroxylation of pyrene (PMID 15016593)
- [Docosahexaenoic Acids co-treated with pyrene] results in decreased expression of CYP1A1 mRNA (PMID 25956473)
- [fluoranthene co-treated with pyrene] promotes the reaction [Benzo(a)pyrene results in increased expression of CYP1A1 mRNA] (PMID 33249052)
- [naphthalene co-treated with phenanthrene co-treated with anthracene co-treated with fluoranthene co-treated with pyrene] affects the expression of CYP1A1 mRNA (PMID 28710019)
- [naphthalene co-treated with phenanthrene co-treated with anthracene co-treated with fluoranthene co-treated with pyrene] affects the expression of CYP1A1 protein (PMID 28710019)
- [naphthalene co-treated with phenanthrene co-treated with anthracene co-treated with fluoranthene co-treated with pyrene] results in decreased expression of CYP1A1 protein (PMID 30980910)
- [phenanthrene co-treated with pyrene co-treated with Benzo(a)pyrene co-treated with benzo(k)fluoranthene co-treated with dibenzo(a,l)pyrene co-treated with benzo(b)fluoranthene] results in increased expression of CYP1A1 mRNA (PMID 15566942)
- pyrene promotes the reaction [Benzo(a)pyrene results in increased expression of CYP1A1 mRNA] (PMID 33249052)
- CYP1A2 protein results in increased hydroxylation of pyrene (PMID 15016593)
- CYP1B1 protein results in increased hydroxylation of pyrene (PMID 15016593)
- [phenanthrene co-treated with pyrene co-treated with Benzo(a)pyrene co-treated with benzo(k)fluoranthene co-treated with dibenzo(a,l)pyrene co-treated with benzo(b)fluoranthene] results in increased expression of CYP1B1 mRNA (PMID 15566942)
- pyrene binds to and results in decreased activity of CYP1B1 protein (PMID 19563207)
- pyrene inhibits the reaction [Benzo(a)pyrene results in increased expression of CYP1B1 mRNA] (PMID 30248327)
- Benzo(a)pyrene inhibits the reaction [pyrene results in increased expression of CYP2B6 mRNA] (PMID 33249052)
- [fluoranthene co-treated with Benzo(a)pyrene] inhibits the reaction [pyrene results in increased expression of CYP2B6 mRNA] (PMID 33249052)
- [pyrene co-treated with Benzo(a)pyrene] inhibits the reaction [fluoranthene results in increased expression of CYP2B6 mRNA] (PMID 33249052)
- [pyrene co-treated with fluoranthene] results in increased expression of CYP2B6 mRNA (PMID 33249052)
- [pyrene results in increased activity of NR1I3 protein] which results in increased expression of CYP2B6 mRNA (PMID 26160115)
- [naphthalene co-treated with phenanthrene co-treated with anthracene co-treated with fluoranthene co-treated with pyrene] results in increased expression of ESR1 protein (PMID 30980910)
- pyrene binds to and results in increased activity of ESR1 protein (PMID 33049310)
- pyrene binds to and results in increased activity of ESR2 protein (PMID 33049310)
- [Docosahexaenoic Acids co-treated with pyrene] results in decreased expression of GSTM1 protein (PMID 25956473)
- [pyrene co-treated with Benzo(a)pyrene] results in increased expression of H2AX protein (PMID 33249052)
- [pyrene co-treated with fluoranthene co-treated with Benzo(a)pyrene] results in increased expression of H2AX protein (PMID 33249052)
- [naphthalene co-treated with phenanthrene co-treated with anthracene co-treated with fluoranthene co-treated with pyrene] results in increased expression of NFKB2 protein (PMID 30980910)
- pyrene binds to and results in increased activity of NR1I2 protein (PMID 33049310)
- [Benzo(a)pyrene co-treated with fluoranthene] inhibits the reaction [pyrene results in increased expression of NR1I3 mRNA] (PMID 33249052)
- [Benzo(a)pyrene co-treated with pyrene] inhibits the reaction [fluoranthene results in increased expression of NR1I3 mRNA] (PMID 33249052)
- Benzo(a)pyrene inhibits the reaction [pyrene results in increased expression of NR1I3 mRNA] (PMID 33249052)
- fluoranthene inhibits the reaction [pyrene results in increased expression of NR1I3 mRNA] (PMID 33249052)
- pyrene inhibits the reaction [fluoranthene results in increased expression of NR1I3 mRNA] (PMID 33249052)
- pyrene inhibits the reaction [16 alpha-ethyl-21-hydroxy-19-nor-4-pregnene-3,20-dione results in increased activity of PGR protein] (PMID 26022396)
- pyrene binds to and results in increased activity of PPARG protein (PMID 33049310)
- [Docosahexaenoic Acids co-treated with pyrene] results in increased expression of PTGS2 mRNA (PMID 25956473)
- [Poly I-C binds to TLR3 protein] which affects the susceptibility to pyrene (PMID 23458896)
- [phenanthrene co-treated with pyrene co-treated with Benzo(a)pyrene co-treated with benzo(k)fluoranthene co-treated with dibenzo(a,l)pyrene co-treated with benzo(b)fluoranthene] results in increased expression of UGT1A6 mRNA (PMID 15566942)
- [phenanthrene co-treated with pyrene co-treated with Benzo(a)pyrene co-treated with benzo(k)fluoranthene co-treated with dibenzo(a,l)pyrene co-treated with benzo(b)fluoranthene] results in increased expression of UGT1A7 mRNA (PMID 15566942)

Effects on cell and tissue processes:
- [naphthalene co-treated with phenanthrene co-treated with anthracene co-treated with fluoranthene co-treated with pyrene] results in increased acid phosphatase activity, in Granulosa Cells, Cell Line, Transformed (PMID 28710019)
- [naphthalene co-treated with phenanthrene co-treated with anthracene co-treated with fluoranthene co-treated with pyrene] results in increased acid phosphatase activity, in Granulosa Cells, Cell Line, Tumor (PMID 28710019)
- 1-(2-(3-(4-methoxyphenyl)propoxy)-4-methoxyphenylethyl)-1H-imidazole inhibits the reaction [pyrene results in increased calcium ion import], in Microvessels, Endothelial Cells, Cell Line, Intracellular Space (PMID 30248327)
- 2-aminoethoxydiphenyl borate inhibits the reaction [pyrene results in increased calcium ion import], in Microvessels, Endothelial Cells, Cell Line, Intracellular Space (PMID 30248327)
- 2-methyl-2H-pyrazole-3-carboxylic acid (2-methyl-4-o-tolylazophenyl)amide inhibits the reaction [pyrene results in increased calcium ion import], in Microvessels, Endothelial Cells, Cell Line, Intracellular Space (PMID 30248327)
- 2-methyl-2H-pyrazole-3-carboxylic acid (2-methyl-4-o-tolylazophenyl)amide inhibits the reaction [pyrene results in increased calcium ion import], in HEK293 Cells (PMID 30248327)
- 4-methyl-4'-(3,5-bis(trifluoromethyl)-1H-pyrazol-1-yl)-1,2,3-thiadiazole-5-carboxanilide inhibits the reaction [pyrene results in increased calcium ion import], in Microvessels, Endothelial Cells, Cell Line, Intracellular Space (PMID 30248327)
- ADRB1 protein inhibits the reaction [pyrene results in increased calcium ion import], in HEK293 Cells (PMID 30248327)
- ADRB2 protein inhibits the reaction [pyrene results in increased calcium ion import], in HEK293 Cells (PMID 30248327)
- AHR protein affects the reaction [pyrene results in increased calcium ion import], in Microvessels, Endothelial Cells, Cell Line, Intracellular Space (PMID 30248327)
- Benzo(a)pyrene inhibits the reaction [pyrene results in increased calcium ion import], in Microvessels, Endothelial Cells, Cell Line, Intracellular Space (PMID 30248327)
- Cholesterol inhibits the reaction [pyrene results in increased calcium ion import], in Microvessels, Endothelial Cells, Cell Line, Intracellular Space (PMID 30248327)
- pyrene promotes the reaction [Benzo(a)pyrene results in increased calcium ion import], in Microvessels, Endothelial Cells, Cell Line, Intracellular Space (PMID 30248327)
- pyrene results in increased calcium ion import, in Microvessels, Endothelial Cells, Cell Line, Intracellular Space (PMID 30248327)
- pyrene results in increased calcium ion import, in HEK293 Cells (PMID 30248327)
- [Benzo(a)pyrene co-treated with naphthalene co-treated with pyrene co-treated with phenanthrene] results in increased cell death, in Hep G2 Cells (PMID 29502740)
- [Benzo(a)pyrene co-treated with naphthalene co-treated with pyrene] results in increased cell death, in Hep G2 Cells (PMID 29502740)
- [Benzo(a)pyrene co-treated with pyrene] results in increased cell death, in Hep G2 Cells (PMID 29502740)
- [naphthalene co-treated with phenanthrene co-treated with anthracene co-treated with fluoranthene co-treated with pyrene] results in increased cell population proliferation, in Granulosa Cells, Cell Line, Transformed (PMID 28710019)
- [phenanthrene co-treated with fluoranthene co-treated with pyrene] results in decreased cellular metabolic process, in Human Umbilical Vein Endothelial Cells (PMID 33359405)
- Plant Extracts inhibits the reaction [[phenanthrene co-treated with fluoranthene co-treated with pyrene] results in decreased cellular metabolic process], in Human Umbilical Vein Endothelial Cells (PMID 33359405)
- pyrene results in increased glutathione metabolic process, in Alveolar Epithelial Cells, Cell Line (PMID 29526570)
- [pyrene results in increased glutathione metabolic process] which results in decreased abundance of Glutathione, in Alveolar Epithelial Cells, Cell Line (PMID 29526570)
- 2-methyl-2H-pyrazole-3-carboxylic acid (2-methyl-4-o-tolylazophenyl)amide inhibits the reaction [pyrene results in decreased membrane organization], in Microvessels, Endothelial Cells, Cell Line (PMID 30248327)
- pyrene results in decreased membrane organization, in Microvessels, Endothelial Cells, Cell Line (PMID 30248327)
- [pyrene co-treated with naphthalene] inhibits the reaction [Benzo(a)pyrene results in increased micronucleus organization], in Hep G2 Cells (PMID 29502740)
- pyrene results in increased negative regulation of cell population proliferation, in Alveolar Epithelial Cells, Cell Line (PMID 29526570)
- pyrene results in increased negative regulation of DNA-binding transcription factor activity, in Osteoblasts, Cell Line, Tumor (PMID 26022396)
- [pyrene results in increased negative regulation of DNA-binding transcription factor activity] which results in decreased susceptibility to Dihydrotestosterone, in Osteoblasts, Cell Line, Tumor (PMID 26022396)
- [naphthalene co-treated with anthracene co-treated with phenanthrene co-treated with pyrene] results in increased negative regulation of estradiol secretion, in Placenta, Cell Line, Tumor (PMID 28803881)
- pyrene results in increased negative regulation of estradiol secretion, in Placenta, Cell Line, Tumor (PMID 28803881)
- pyrene results in increased negative regulation of superoxide dismutase activity, in Alveolar Epithelial Cells, Cell Line (PMID 29526570)
- [naphthalene co-treated with anthracene co-treated with phenanthrene co-treated with pyrene] affects positive regulation of cellular metabolic process, in Placenta, Cell Line, Tumor (PMID 28803881)
- pyrene results in increased positive regulation of cellular metabolic process, in Placenta, Cell Line, Tumor (PMID 28803881)
- pyrene results in increased positive regulation of execution phase of apoptosis, in Alveolar Epithelial Cells, Cell Line (PMID 29526570)
- pyrene affects positive regulation of interleukin-8 production, in Bronchi, Epithelial Cells, Cell Line (PMID 23458896)
- pyrene promotes the reaction [Poly I-C affects positive regulation of interleukin-8 production], in Bronchi, Epithelial Cells, Cell Line (PMID 23458896)
- pyrene results in increased positive regulation of reactive oxygen species biosynthetic process, in Alveolar Epithelial Cells, Cell Line (PMID 29526570)
- pyrene results in decreased progesterone receptor signaling pathway, in Osteoblasts, Cell Line, Tumor (PMID 26022396)
- [pyrene results in decreased progesterone receptor signaling pathway] which results in decreased susceptibility to 16 alpha-ethyl-21-hydroxy-19-nor-4-pregnene-3,20-dione, in Osteoblasts, Cell Line, Tumor (PMID 26022396)
